A biochemical reaction

[Equation]
N-Sulfo-D-glucosamine + H2O <=> D-Glucosamine + Sulfate

[Compounds]
  H2O (C00001, H2O)
  Sulfate (C00059, H2SO4)
  D-Glucosamine (C00329, C6H13NO5)
  N-Sulfo-D-glucosamine (C01075, C6H13NO8S)

[Substrate-product pairs]
  D-Glucosamine / N-Sulfo-D-glucosamine (RC00630)

This reaction is N-sulfo-D-glucosamine sulfohydrolase.
KEGG reaction R01963

[Enzymes]
  N-sulfoglucosamine sulfohydrolase (EC 3.10.1.1)

[Cross-references]
  RHEA: 17884
